Telomerase (Telomerase holoenzyme)
Signalling relations curated in SPIKE. Organism: Homo sapiens.
Telomerase is a ribonucleoprotein polymerase that maintains telomere ends by addition of the telomere repeat TTAGGG. The enzyme consists of a protein component with reverse transcriptase activity, encoded by this gene, and an RNA component which serves as a template for the telomere repeat.

- Complex with members: TERT, TERC, TEP1, DKC1, WRAP53
- Upstream: Sheltrin inhibits (-) Telomerase, acting on DKC1 [Osterhage 2009, PMID 19286666] [Smogorzewska 2004, PMID 15189140]